Compound: Sodium oleate
KEGG compound C18601

Properties
* Formula: C18H33O2. Na
* Exact mass: 304.2378
* Mol weight: 304.44

Cross-references
* CAS: 143-19-1
* PubChem: 124489275
* ChEBI: 81860
